Curated chemical-gene interactions, Comparative Toxicogenomics Database
Organism: Rattus norvegicus

The compound results in decreased expression of mRNA:
- Ftmt (PMID 29374603)

The compound results in decreased expression of protein:
- Ftmt (PMID 29374603)

Interactions in context:
- Cannabidiol inhibits the reaction [the compound results in decreased expression of FTMT protein] (PMID 29374603)

Effects on cell and tissue processes:
- Cannabidiol inhibits the reaction [the compound results in decreased C-5 methylation of cytosine], in Hippocampus, Mitochondria (PMID 29374603)
- Cannabidiol inhibits the reaction [[the compound results in decreased C-5 methylation of cytosine] which results in decreased abundance of 5-hydroxymethyl-2'-deoxycytidine], in Hippocampus, Mitochondria (PMID 29374603)
- the compound results in decreased C-5 methylation of cytosine, in Hippocampus, Mitochondria (PMID 29374603)
- [the compound results in decreased C-5 methylation of cytosine] which results in decreased abundance of 5-hydroxymethyl-2'-deoxycytidine, in Hippocampus, Mitochondria (PMID 29374603)
- [the compound results in decreased C-5 methylation of cytosine] which results in decreased abundance of 5-methyldeoxycytidine, in Hippocampus, Mitochondria (PMID 29374603)
- Cannabidiol inhibits the reaction [the compound results in increased mitochondrial DNA catabolic process], in Hippocampus (PMID 29374603)
- the compound results in increased mitochondrial DNA catabolic process, in Hippocampus (PMID 29374603)
- Cannabidiol inhibits the reaction [the compound results in increased negative regulation of succinate dehydrogenase activity], in Hippocampus (PMID 29374603)
- the compound results in increased negative regulation of succinate dehydrogenase activity, in Hippocampus (PMID 29374603)

Compound: Iron Carbonyl Compounds (MeSH D054354)
